Curated chemical-gene interactions, Comparative Toxicogenomics Database
Organism: Homo sapiens

Effects on cell and tissue processes:
- the compound inhibits the reaction [Estradiol results in increased cellular metabolic process], in Ovary, Cell Line, Tumor (PMID 26879975)
- the compound results in decreased cellular metabolic process, in MCF-7 Cells (PMID 15149724, 15196704)
- Estradiol inhibits the reaction [the compound results in decreased cellular metabolic process], in MCF-7 Cells (PMID 15149724)
- [LY 353381 metabolite results in increased abundance of the compound] which results in decreased cellular metabolic process, in MCF-7 Cells (PMID 15149724)

Compound: desmethylarzoxifene (MeSH C571169)
